RUNX2 regulates chondrocyte maturation

Organism: Homo sapiens
Source: Reactome R-HSA-8941284

Parent pathway: RUNX2 regulates bone development

In addition to regulating osteoblast differentiation, RUNX2 regulates skeletal development by regulating maturation of chondrocytes (Takeda et al. 2001). Chondrocyte maturation happens during the process of endochondral ossification. Expression of the parathyroid hormone receptor (PTHR1) and Indian hedgehog (IHH) are hallmarks of chondrocyte maturation. Mice that are double knockouts for Runx2 and Runx3 show a complete absence of chondrocyte maturation and, hence, aberrant limb growth. Based on mouse studies, RUNX2 directly regulates transcription of the IHH gene. RUNX2 binding sites in the IHH gene promoter are conserved in humans (Yoshida et al. 2004). Also based on mouse studies, RUNX2 positively regulates transcription of NELL1 (neural EGFL-like 1), a key functional mediator of chondrogenesis, but direct binding of RUNX2 to the NELL1 gene locus has not been demonstrated (Li et al. 2017). Runx2 binding sites exist in the enhancer of the mouse Col10a1 gene, encoding type X collagen, a marker of hypertrophic chondrocytes, which is critical for endochondral bone formation. While Runx2 binding is required, it is not sufficient to trigger Col10a1 transcription (Gu et al. 2014).
References, PMID: 15107406, 28302495, 11230154, 25321476

Steps, following the curated links (steps without a link are placed after those that make their inputs):

Reaction 1: RUNX2 binds the IHH gene promoter
Based on studies in mice, RUNX2, presumably associated with CBFB, binds the evolutionarily conserved RUNX2 response elements in the promoter of the IHH (Indian hedgehog) gene (Yoshida et al. 2004).
Equation: IHH gene + RUNX2:CBFB → RUNX2:CBFB:IHH gene
Location: nucleoplasm
Where:
  RUNX2:CBFB = complex of RUNX2, CBFB
  RUNX2 = any of RUNX2-P1, RUNX2-P2
  RUNX2:CBFB:IHH gene = complex of IHH gene, RUNX2:CBFB
References, PMID: 15107406
Follows, from another pathway: RUNX2 binds CBFB (in Transcriptional regulation by RUNX2)
Next: step 2

Reaction 2: IHH gene transcription is stimulated by RUNX2
Based on studies in mice, binding of RUNX2, presumably in complex with CBFB, to evolutionarily conserved RUNX2 response elements in the promoter of the IHH gene stimulates IHH transcription. The IHH gene encodes Indian hedgehog, which controls limb growth by regulating chondrocyte proliferation and maturation (Yoshida et al. 2004).
Equation: IHH gene [nucleoplasm] → IHH [extracellular region]
Activated by: RUNX2:CBFB:IHH gene [nucleoplasm] (active unit: RUNX2:CBFB:IHH gene)
References, PMID: 15107406

Reaction 3: RUNX2 binds GLI2
GLI2, activated in response to Indian Hedgehog (IHH) signaling, forms a complex with RUNX2 and enhances transcriptional activity of RUNX2 (Shimoyama et al. 2007).
Equation: RUNX2 + 2p-GLI2 → RUNX2:2p-GLI2
Location: nucleoplasm
Where:
  2p-GLI2: with 2 x phosphorylated residue
  RUNX2:2p-GLI2 = complex of RUNX2, 2p-GLI2
References, PMID: 17442891
Follows, from another pathway: GLI proteins are phosphorylated (in Hedgehog 'on' state); RUNX2 translocates to the nucleus (in Regulation of RUNX2 expression and activity)

Reaction 4: RUNX2 binds HDAC4
Based on studies in mice, RUNX2 forms a complex with the histone deacetylase HDAC4. The interaction involves the Runt DNA binding domain of RUNX2 and leads to inhibition of RUNX2 binding to its target DNA sequences. Specifically, interference with RUNX2 binding to the RUNX2 promoter in the presence of HDAC4 has been demonstrated. Hdac4 knockout mice develop premature ossification of developing bones because of premature and ectopic onset of chondrocyte hypertrophy. This phenotype is similar to the Runx2 overexpression phenotype in mouse chondrocytes (Vega et al. 2004).
Equation: RUNX2 + HDAC4 → RUNX2:HDAC4
Location: nucleoplasm
Where:
  RUNX2:HDAC4 = complex of RUNX2, HDAC4
References, PMID: 15537544
Follows, from another pathway: RUNX2 translocates to the nucleus (in Regulation of RUNX2 expression and activity)

Participating genes (5): CBFB, GLI2, HDAC4, IHH, RUNX2